Kinetic measurements of one enzymatic reaction
Catharanthus roseus: geraniol 8-hydroxylase (EC 1.14.14.83), CYP76B6 (Q8VWZ7). Source: Functional expression of geraniol 10-hydroxylase reveals its dual function in the biosynthesis of terpenoid and phenylpropanoid (PMID 21504162).
  forward direction

Reaction: H+ + NADPH + O2 + Naringenin <-> H2O + NADP+ + Eriodictyol (SABIO-RK)